# 1-O-(2-acetamido-2-deoxy-alpha-D-glucopyranosyl)-1D-myo-inositol-3-phosphate phosphohydrolase
KEGG reaction R12125

## Equation
1-O-(2-Acetamido-2-deoxy-alpha-D-glucopyranosyl)-1D-myo-inositol 3-phosphate + H2O <=> 1-O-(2-Acetamido-2-deoxy-alpha-D-glucopyranosyl)-1D-myo-inositol + Orthophosphate

## Compounds
- H2O (C00001, H2O)
- Orthophosphate (C00009, H3PO4)
- 1-O-(2-Acetamido-2-deoxy-alpha-D-glucopyranosyl)-1D-myo-inositol 3-phosphate (C19761, C14H26NO14P)
- 1-O-(2-Acetamido-2-deoxy-alpha-D-glucopyranosyl)-1D-myo-inositol (C19784, C14H25NO11)

## Substrate-product pairs
- 1-O-(2-Acetamido-2-deoxy-alpha-D-glucopyranosyl)-1D-myo-inositol 3-phosphate / 1-O-(2-Acetamido-2-deoxy-alpha-D-glucopyranosyl)-1D-myo-inositol (RC00078)

## Enzymes
- (EC 3.1.3.-)

## Comment
- enzyme not yet characterized
